# EIF3G
Organism: Homo sapiens
Identifier: O75821
Protein name: Eukaryotic translation initiation factor 3 subunit G

Regulation collected from pathway and interaction resources:
1. EIF5 (Eukaryotic translation initiation factor 5) activates EIF3G [BioGRID, HINT, HPRD, SPIKE, Wang; PMID 9973622, 35271311, 16189514]
2. Signalling regulators without a cited paper, each activates EIF3G: MLST8, MTOR, RPTOR [Wang]
3. FOXP3 (Forkhead box protein P3) regulates transcription of EIF3G [HTRIdb; PMID 20554955]
4. Binding partners, no direction known: AIFM1 [HPRD, IntAct, Lit-BM-17, SPIKE; PMID 17094969]; EIF3A [HINT, HPRD, Lit-BM-17, Wang; PMID 24396066, 33961781, 35271311, 9822659, 14519125, 26186194, 9341143]; EIF3B [DIP, HINT, HPRD, IntAct, Lit-BM-17, SPIKE, Wang; PMID 18599441, 14688252, 18628297, 24396066, 33961781, 35271311, 9822659, 30021884, 26186194]; EIF3C [HINT, HPRD, Lit-BM-17, SPIKE, Wang; PMID 24396066, 33961781, 35271311, 9822659, 26186194, 16189514]; EIF3D [HINT, HPRD, InnateDB, Lit-BM-17, Wang; PMID 33961781, 35271311, 9822659, 18628297, 22190034, 26186194]; EIF3E [HINT, Wang; PMID 33961781, 35271311]; EIF3F [HINT, Wang; PMID 33961781, 35271311]; EIF3H [HINT, HPRD, Lit-BM-17, SPIKE, Wang; PMID 19615732, 33961781, 35271311, 9822659, 26186194, 16189514]; EIF3I [DIP, HINT, IntAct, Lit-BM-17, SPIKE, Wang; PMID 18599441, 17094969, 33961781, 35271311, 26186194]; EIF3J [HINT, SPIKE, Wang; PMID 14688252, 35271311, 17145710]; EIF3K [HINT, HPRD, Wang; PMID 14519125, 33961781, 35271311]; EIF3L [HINT, Wang; PMID 33961781, 35271311]; EIF3M [HINT, Wang; PMID 33961781, 35271311]; EPB41 [HPRD, InnateDB, Lit-BM-17, SPIKE; PMID 10887144, 16189514]; MIF4GD [HINT, HuRI; PMID 23804756]; MPHOSPH6 [HPRD, SPIKE; PMID 15231747, 16189514]; PALS2 [HPRD, SPIKE; PMID 15231747]

Intercellular roles and location: intracellular